Molecular Mechanisms of Regulation of Sphingosine Kinase 1
Molecular Mechanisms of Regulation of Sphingosine Kinase 1. Michael J. Pulkoski-Gross, et al. Biochim Biophys Acta Mol Cell Biol Lipids. 2018 Nov;1863(11):1413-1422. PMC6436826, F1

De novo synthesis of sphingolipids starts with the condensation of serine and palmitoyl-CoA via the serine palmitoyltransferase (SPT) to generate 3-ketodihydrosphingosine. This is reduced to dihydrosphingosine by 3-ketodihydrosphingosine reductase (3KDHR). This becomes acylated by ceramide synthases (CerS) to dihydroceramides. Ceramide is generated through desaturation by the Δ4-dihydroceramide desaturase (DES). Ceramide can be phosphorylated by ceramide kinase (CerK) and dephosphorylated by lipid phosphate phosphatases (LPPs). Ceramide is converted to sphingomyelin by sphingomyelin synthases (SMS) and converted back to ceramide by sphingomyelinases (SMases). Ceramide can also be acylated by a complex of diacylglycerol acyl transferase (DGAT) and acyl-CoA long chain synthase (ACLS). Ceramide can also be glycosylated by glucosylceramide synthase (GCS). Ceramide can also be broken down to into sphingosine by ceramidases (CDases). Sphingosine can either be phosphorylated by sphingosine kinases (SKs) or acylated by CerS. Sphingosine-1-phosphate is either dephosphorylated by sphingosine-1-phosphate phosphatases (S1PPs) or broken down to hexadecanal and ethanolamine phosphate by sphingosine phosphate lyase (SPL) to exit the sphingolipid metabolic pathway. The great diversity of sphingolipids comes from the addition of different chain length fatty acids as well as modification to the primary hydroxyl of ceramide. This headgroup complexity is most evident in the glycosphingolipids (reviewed in []).

Possible Homo sapiens genes, matched automatically to the figure's text: DES, CERK, LPP
